MNXR100559: Hyaluronan synthase

Reaction: 2 UDP (MNXM1102128) [side 1] + Hyaluronan (MNXM731992) [side 2] = UDP-N-acetyl-alpha-D-glucosamine (MNXM1104529) [side 1] + UDP-alpha-D-glucuronate (MNXM1104890) [side 1] + beta-D-4-deoxy-Delta(4)-GlcpA-(1->3)-beta-D-GlcpNAc (MNXM1106091) [side 2]
Not balanced or not checked. Transport between compartments.

The same reaction in each source database:
- BiGG HAS2 (Hyaluronan synthase): 2 H+ [cytosol] + 2 UDP C9H11N2O12P2 [cytosol] + Hyaluronan [extracellular] = UDP-N-acetyl-D-glucosamine [cytosol] + UDP-D-glucuronate [cytosol] + Hyaluronan biosynthesis, precursor 1 [extracellular]
